Triacylglycerol (18:1(11Z)/18:1(11Z)/18:0) (cpd30582) in ModelSEED biochemistry

Formed in:
- octadecanoyl-CoA + 1,2-Diacyl-sn-glycerol (1,2-di-(11Z)-octadecenoyl, 18:1(11Z)/18:1(11Z)) <=> CoA + Triacylglycerol (18:1(11Z)/18:1(11Z)/18:0) (rxn34818)
Consumed in:
- H2O + Triacylglycerol (18:1(11Z)/18:1(11Z)/18:0) <=> H+ + ocdca + 1,2-Diacyl-sn-glycerol (1,2-di-(11Z)-octadecenoyl, 18:1(11Z)/18:1(11Z)) (rxn35112)